amb2 Integrin signaling
Signed pathway graph from NCI-PID. Organism: Homo sapiens.

aMb2 protein ligands activates or gives rise to (+) RhoA/GTP; alphaM/beta2 Integrin
complement component iC3b receptor activity activates or gives rise to (+) Rap1/GTP; RhoA/GTP
AKT1 promotes (+) positive regulation of phagocytosis (process)
Atherosclerosis promotes (+) leukocyte activation during inflammatory response (process)
Fc receptor complex activates or gives rise to (+) alphaM/beta2 Integrin
alphaM/beta2 Integrin activates or gives rise to (+) Rap1/GTP; RhoA/GTP
alphaM/beta2 Integrin promotes (+) dendritic cell antigen processing and presentation (process); phagocytosis triggered by activation of immune response cell surface activating receptor (process); activation of caspase activity (process)
alphaM/beta2 Integrin/CTGF is a complex of CTGF, alphaM/beta2 Integrin
alphaM/beta2 Integrin/CYR61 is a complex of CYR61, alphaM/beta2 Integrin
alphaM/beta2 Integrin/JAM2/JAM3 is a complex of JAM2, JAM3 homodimer, alphaM/beta2 Integrin
alphaM/beta2 Integrin/JAM2/JAM3 promotes (+) leukocyte adhesion (process)
JAM3 is released or formed from JAM2, JAM3 homodimer, alphaM/beta2 Integrin
alphaM/beta2 Integrin/uPA is a complex of uPA, alphaM/beta2 Integrin
alphaM/beta2 Integrin/GPIbA is a complex of GPIbA, alphaM/beta2 Integrin
alphaM/beta2 Integrin/GPIbA promotes (+) cell adhesion (process)
alphaM/beta2 Integrin/Hck is a complex of HCK, alphaM/beta2 Integrin
alphaM/beta2 Integrin/Hck promotes (+) positive regulation of phagocytosis (process)
alphaM/beta2 Integrin/RAGE/HMGB1 is a complex of HMGB1, AGER, alphaM/beta2 Integrin
alphaM/beta2 Integrin/RAGE/HMGB1 activates or gives rise to (+) NFKB1
alphaM/beta2 Integrin/RAGE/HMGB1 promotes (+) leukocyte adhesion (process)
NFKB1 activates transcription of (+) IL6; TNF
alphaM/beta2 Integrin/lipoprotein(a) is a complex of alphaM/beta2 Integrin, Lipoprotein(a)
alphaM/beta2 Integrin/lipoprotein(a) promotes (+) leukocyte activation during inflammatory response (process)
alphaM/beta2 Integrin/proMMP-2 is a complex of MMP2, alphaM/beta2 Integrin
alphaM/beta2 Integrin/proMMP-2 promotes (+) cell migration (process)
alphaM/beta2 Integrin/LRP/tPA is a complex of LRP1, PLAT, alphaM/beta2 Integrin
alphaM/beta2 Integrin/uPAR is a complex of PLAUR, alphaM/beta2 Integrin
alphaM/beta2 Integrin/uPAR suppresses (-) Ligand binding (process)
alphaM/beta2 Integrin/uPAR/uPA is a complex of uPA, alphaM/beta2 Integrin/uPAR
alphaM/beta2 Integrin/uPAR/uPA promotes (+) diapedesis (process); elevation of cytosolic calcium ion concentration (process)
alphaM/beta2 Integrin/uPA/Plg is a complex of PLG, alphaM/beta2 Integrin/uPA
alphaM/beta2 Integrin/uPA/Plg promotes (+) fibrinolysis (process)
PRKCZ promotes (+) positive regulation of phagocytosis (process)
RAP1/GDP activates or gives rise to (+) Rap1/GTP
RhoA/GDP activates or gives rise to (+) RhoA/GTP
RhoA/GTP activates or gives rise to (+) ROCK1
alphaM/beta2 Integrin/ICAM1 is a complex of Ron/MSP, ICAM1, alphaM/beta2 Integrin
alphaM/beta2 Integrin/ICAM1 promotes (+) positive regulation of phagocytosis (process)
alphaM/beta2 Integrin/P-Selectin/PSGL1 is a complex of SELPLG, P-selectin oligomer, alphaM/beta2 Integrin
alphaM/beta2 Integrin/P-Selectin/PSGL1 promotes (+) leukocyte adhesion (process)
Src Family Kinases-active promotes (+) leukocyte adhesion (process)
alphaM/beta2 Integrin/Thy1 is a complex of THY1, alphaM/beta2 Integrin
alphaM/beta2 Integrin/Thy1 promotes (+) leukocyte adhesion (process)
alphaM/beta2 Integrin/Talin is a complex of TLN1, alphaM/beta2 Integrin
VTN promotes (+) diapedesis (process)
aMb2 non-protein ligands activates or gives rise to (+) Rap1/GTP
Rap1/GTP promotes (+) positive regulation of phagocytosis (process)
aMb2 protein lignads promotes (+) activation of caspase activity (process)
magnesium ion binding promotes (+) dendritic cell antigen processing and presentation (process)
alphaM/beta2 Integrin/proMMP-9 is a complex of proMMP-9, alphaM/beta2 Integrin
alphaM/beta2 Integrin/proMMP-9 promotes (+) cell migration (process)
MYH2 activates or gives rise to (+) MYH2; ROCK1
MYH2 promotes (+) positive regulation of phagocytosis (process); actin filament polymerization (process)
actin filament polymerization promotes (+) positive regulation of phagocytosis (process)
ROCK1 activates or gives rise to (+) MYH2
ROCK1 promotes (+) positive regulation of phagocytosis (process)

Genes (25): AGER, AKT1, CCN1, CCN2, GP1BA, HCK, HMGB1, ICAM1, IL6, JAM2, JAM3, LRP1, MMP2, MYH2, NFKB1, PLAT, PLAUR, PLG, PRKCZ, ROCK1, SELPLG, THY1, TLN1, TNF, VTN